Relations of Homo sapiens CEP76 in PhosphoSitePlus, through Pathway Commons

CEP76 has its phosphorylation controlled by CDK2 [PMID 18669648, 18691976, 19664994, 19664995, 19690332, 21659604 and 9 more].